MNXR130950: alcohol dehydrogenase

Reaction: NADH (MNXM10) + (R)-2-Phenylpropionaldehyde (MNXM165332) = (R)-2-Phenylpropanol (MNXM165331) + NAD(+) (MNXM8)
Not balanced or not checked.
Compounds:
- NADH (MNXM10; chebi:57945), C21H27N7O14P2, charge -2, SMILES NC(=O)C1=CN([C@@H]2O[C@H](COP(=O)([O-])OP(=O)([O-])OC[C@H]3O[C@@H](N4C=NC5=C4N=CN=C5N)[C@H](O)[C@@H]3O)[C@@H](O)[C@H]2O)C=CC1
- (R)-2-Phenylpropionaldehyde (MNXM165332; sabiorkM:27243)
- (R)-2-Phenylpropanol (MNXM165331; sabiorkM:27244), C9H12O, charge 0, SMILES C[C@@H](CO)C1=CC=CC=C1
- NAD(+) (MNXM8; chebi:57540), C21H26N7O14P2, charge -1, SMILES NC(=O)C1=CC=C[N+]([C@@H]2O[C@H](COP(=O)([O-])OP(=O)([O-])OC[C@H]3O[C@@H](N4C=NC5=C4N=CN=C5N)[C@H](O)[C@@H]3O)[C@@H](O)[C@H]2O)=C1
EC numbers: 1.1.1.1 (alcohol dehydrogenase)

The same reaction in each source database:
- SABIO-RK 11957: NAD+ + (R)-2-Phenylpropanol = NADH + H+ + (R)-2-Phenylpropionaldehyde
